MNXR206897: reaction in the MetaNetX namespace

Reaction: Sm (D18:1/15:0), Sphingomyelin (MNXM1560747) [side 1] + H(+) (MNXM1) [side 2] + ADP (MNXM40333) [side 2] + phosphate (MNXM9) [side 2] = Sm (D18:1/15:0), Sphingomyelin (MNXM1560747) [side 2] + ATP (MNXM3) [side 2] + H2O (WATER) [side 2]
Mass and charge balanced. Transport between compartments.

The same reaction in each source database:
- VMH SPHMYLN18115_hs_ATPt: Water [cytosol] + ATP [cytosol] + Sm (D18:1/15:0), Sphingomyelin [cytosol] => h [cytosol] + ADP [cytosol] + hydrogenphosphate [cytosol] + Sm (D18:1/15:0), Sphingomyelin [extracellular]
